Pathway figure: The mechanisms that tumor-derived Igs enhanced tumor cell migration, invasion, and metastasis
Paper: Current insights into the expression and functions of tumor-derived immunoglobulins. Jing Zhao, et al. Cell Death Discov. 2021;7:148. PMC8257790, F5
Candidate Homo sapiens genes, from OCR of the figure and alias matching: PTK2, ITK, SLC22A3, CDH1, FZR1, SOX2, BCL9, EXT1, LGSN, CUBN, IL18

Caption: Tumor-derived Igs augmented multiple tumor cell migration, invasion, and metastasis through positively or negatively regulating the following cell signaling pathways or biological processes or important molecules, including SOX2 signaling pathway, FAK signaling pathway, EMT, differentiation, IL-1β, and E-cadherin.
